Text mining of the figure suggests these Homo sapiens genes: MTOR, BCR, LYN, SYK, TSC2, TSC1, BTK, ATM, TP53, TP63, XBP1, EP300

Caption: Schematic representation of the role played by TCL1 in multiple signaling pathways. TCL1 regulates many proteins responsible for cellular proliferation, survival and epigenetic regulation through multiple signaling pathways. TCL1 promotes the activation of the PI3K/AKT/mTOR pathway directly through its interactions with AKT, AP1 elements (c-JUN, c-FOS), and ROR1, and indirectly by inhibiting the tumor suppressor PTPROt and sustaining the BCR pathway. TCL1 enhances the activation of the NF-κB pathway by direct actions on IκB alpha and ATM. Other signaling pathways mediated by physical interactions of TCL1 with p63 and HSP70 or with EP300 supports the PI3K/AKT/mTOR and the NF-κB pathways, respectively. Black arrows indicate the protein-protein interactions described in the text; Red lines represent published interactions among proteins and pathways.
Paper: T-Cell Leukemia/Lymphoma 1 (TCL1): An Oncogene Regulating Multiple Signaling Pathways. Francesco Paduano, et al. Front Oncol. 2018;8:317. PMC6099186, Figure 2
Pathway figure: The role played by TCL1 in multiple signaling pathways
